2,2',4,4'-tetrabromodiphenyl ether (part 2 of 2)
Rattus norvegicus, Comparative Toxicogenomics Database, MeSH C511295

- Dietary Fats promotes the reaction [2,2',4,4'-tetrabromodiphenyl ether results in increased secretion of INS1 protein] (PMID 28300557)
- [2,2',4,4'-tetrabromodiphenyl ether co-treated with perfluorooctane sulfonic acid] results in increased expression of KLF9 mRNA (PMID 21436126)
- [2,2',4,4'-tetrabromodiphenyl ether results in increased abundance of Testosterone] which results in decreased susceptibility to LHB protein (PMID 21704137)
- MIR128-1 promotes the reaction [2,2',4,4'-tetrabromodiphenyl ether results in decreased expression of NRF1 mRNA] (PMID 36269211)
- MIR128-1 promotes the reaction [2,2',4,4'-tetrabromodiphenyl ether results in decreased expression of NRF1 protein] (PMID 36269211)
- MIR128-1 promotes the reaction [2,2',4,4'-tetrabromodiphenyl ether results in decreased expression of PPARGC1A mRNA] (PMID 36269211)
- MIR128-1 promotes the reaction [2,2',4,4'-tetrabromodiphenyl ether results in decreased expression of PPARGC1A protein] (PMID 36269211)
- MIR128-1 promotes the reaction [2,2',4,4'-tetrabromodiphenyl ether results in decreased expression of TFAM mRNA] (PMID 36269211)
- MIR128-1 promotes the reaction [2,2',4,4'-tetrabromodiphenyl ether results in decreased expression of TFAM protein] (PMID 36269211)
- MIR128-1 results in increased susceptibility to 2,2',4,4'-tetrabromodiphenyl ether (PMID 36269211)
- [2,2',4,4'-tetrabromodiphenyl ether co-treated with perfluorooctane sulfonic acid] results in increased expression of NCAM1 mRNA (PMID 21436126)
- [2,2',4,4'-tetrabromodiphenyl ether co-treated with perfluorooctane sulfonic acid] results in increased expression of NCAM1 protein (PMID 21436126)
- ZLN005 inhibits the reaction [2,2',4,4'-tetrabromodiphenyl ether results in decreased expression of ND5 mRNA] (PMID 36269211)
- ZLN005 inhibits the reaction [2,2',4,4'-tetrabromodiphenyl ether results in decreased expression of ND5 protein] (PMID 36269211)
- Dietary Fats promotes the reaction [2,2',4,4'-tetrabromodiphenyl ether results in increased expression of NR0B1 protein] (PMID 28300557)
- ZLN005 inhibits the reaction [2,2',4,4'-tetrabromodiphenyl ether results in decreased expression of NRF1 mRNA] (PMID 36269211)
- ZLN005 inhibits the reaction [2,2',4,4'-tetrabromodiphenyl ether results in decreased expression of NRF1 protein] (PMID 36269211)
- ZLN005 inhibits the reaction [2,2',4,4'-tetrabromodiphenyl ether results in decreased expression of PPARGC1A mRNA] (PMID 36269211)
- ZLN005 inhibits the reaction [2,2',4,4'-tetrabromodiphenyl ether results in decreased expression of PPARGC1A protein] (PMID 36269211)
- Fulvestrant inhibits the reaction [2,2',4,4'-tetrabromodiphenyl ether results in increased expression of S100G mRNA] (PMID 17361017)
- Fulvestrant inhibits the reaction [2,2',4,4'-tetrabromodiphenyl ether results in increased expression of S100G protein] (PMID 17361017)
- N-(2-(4-bromocinnamylamino)ethyl)-5-isoquinolinesulfonamide inhibits the reaction [2,2',4,4'-tetrabromodiphenyl ether results in increased expression of SCARB1 mRNA] (PMID 33581290)
- Dietary Fats promotes the reaction [2,2',4,4'-tetrabromodiphenyl ether results in decreased expression of STAR protein] (PMID 28300557)
- N-(2-(4-bromocinnamylamino)ethyl)-5-isoquinolinesulfonamide inhibits the reaction [2,2',4,4'-tetrabromodiphenyl ether results in increased expression of STAR mRNA] (PMID 33581290)
- ZLN005 inhibits the reaction [2,2',4,4'-tetrabromodiphenyl ether results in decreased expression of TFAM mRNA] (PMID 36269211)
- ZLN005 inhibits the reaction [2,2',4,4'-tetrabromodiphenyl ether results in decreased expression of TFAM protein] (PMID 36269211)
- [2,2',4,4'-tetrabromodiphenyl ether co-treated with perfluorooctane sulfonic acid] results in increased expression of THRB mRNA (PMID 21436126)
- 2,2',4,4'-tetrabromodiphenyl ether inhibits the reaction [Thyroxine binds to TTR protein] (PMID 18161906)
- 2,2',4,4'-tetrabromodiphenyl ether metabolite inhibits the reaction [Thyroxine binds to TTR protein] (PMID 18161906)
- 2,2',4,4'-tetrabromodiphenyl ether promotes the reaction [decabromobiphenyl ether results in decreased expression of VIM protein] (PMID 24239914)
- 2,4,5,2',4',5'-hexachlorobiphenyl inhibits the reaction [2,2',4,4'-tetrabromodiphenyl ether results in increased degradation of XIAP protein] (PMID 19576244)
- 2,4,5,2',4',5'-hexachlorobiphenyl promotes the reaction [2,2',4,4'-tetrabromodiphenyl ether results in decreased expression of XIAP mRNA] (PMID 19576244)

Effects on cell and tissue processes:
- 2,2',4,4'-tetrabromodiphenyl ether results in increased activation of cysteine-type endopeptidase activity involved in apoptotic process, in PC12 Cells (PMID 36269211)
- MIR128-1 promotes the reaction [2,2',4,4'-tetrabromodiphenyl ether results in increased activation of cysteine-type endopeptidase activity involved in apoptotic process], in PC12 Cells (PMID 36269211)
- ZLN005 inhibits the reaction [2,2',4,4'-tetrabromodiphenyl ether results in increased activation of cysteine-type endopeptidase activity involved in apoptotic process], in PC12 Cells (PMID 36269211)
- [2,2',4,4'-tetrabromodiphenyl ether co-treated with 8-Bromo Cyclic Adenosine Monophosphate] results in increased androgen secretion, in Leydig Cells, Cells, Cultured (PMID 33581290)
- [2,2',4,4'-tetrabromodiphenyl ether co-treated with LHB protein] results in increased androgen secretion, in Leydig Cells, Cells, Cultured (PMID 33581290)
- 2,2',4,4'-tetrabromodiphenyl ether results in increased androgen secretion, in Leydig Cells, Cells, Cultured (PMID 33581290)
- 2,2',4,4'-tetrabromodiphenyl ether affects bile acid metabolic process, in Blood (PMID 32679240)
- [2,2',4,4'-tetrabromodiphenyl ether affects bile acid metabolic process] which results in decreased abundance of Bile Acids and Salts, in Blood (PMID 32679240)
- 1,1'-diheptyl-4,4'-bipyridinium inhibits the reaction [2,2',4,4'-tetrabromodiphenyl ether affects calcium ion homeostasis], in Cerebral Cortex, Microsomes (PMID 30056177)
- 2,2',4,4'-tetrabromodiphenyl ether affects calcium ion homeostasis, in Cerebral Cortex, Microsomes (PMID 30056177)
- Heparin inhibits the reaction [2,2',4,4'-tetrabromodiphenyl ether affects calcium ion homeostasis], in Cerebral Cortex, Microsomes (PMID 30056177)
- 2,2',4,4'-tetrabromodiphenyl ether analog affects cell death, in Neural Stem Cells, Cells, Cultured (PMID 28851516)
- 2,2',4,4'-tetrabromodiphenyl ether results in increased cell population proliferation, in Leydig Cells (PMID 33581290)
- 2,2',4,4'-tetrabromodiphenyl ether results in decreased cellular metabolic process, in Brain, Neurons, Cells, Cultured (PMID 33078273)
- 2,2',4,4'-tetrabromodiphenyl ether analog affects glial cell differentiation, in Neural Stem Cells, Cells, Cultured (PMID 28851516)
- 2,2',4,4'-tetrabromodiphenyl ether results in decreased glial cell differentiation, in Neural Stem Cells, Cells, Cultured (PMID 28851516)
- 2,2',4,4'-tetrabromodiphenyl ether affects glucose homeostasis, in Blood (PMID 27291303)
- 2,2',4,4'-tetrabromodiphenyl ether results in decreased glucose homeostasis, in Serum (PMID 28300557)
- [2,2',4,4'-tetrabromodiphenyl ether results in decreased glucose homeostasis] which results in increased abundance of Blood Glucose, in Serum (PMID 28300557)
- Dietary Fats promotes the reaction [2,2',4,4'-tetrabromodiphenyl ether results in decreased glucose homeostasis], in Serum (PMID 28300557)
- Dietary Fats promotes the reaction [[2,2',4,4'-tetrabromodiphenyl ether results in decreased glucose homeostasis] which results in increased abundance of Blood Glucose], in Serum (PMID 28300557)
- 2,2',4,4'-tetrabromodiphenyl ether results in decreased male gonad development, in Testis (PMID 28712647)
- [2,2',4,4'-tetrabromodiphenyl ether results in decreased mitochondrial ATP synthesis coupled electron transport] which results in decreased abundance of Adenosine Triphosphate, in PC12 Cells, Mitochondria (PMID 36269211)
- MIR128-1 promotes the reaction [[2,2',4,4'-tetrabromodiphenyl ether results in decreased mitochondrial ATP synthesis coupled electron transport] which results in decreased abundance of Adenosine Triphosphate], in PC12 Cells, Mitochondria (PMID 36269211)
- ZLN005 inhibits the reaction [[2,2',4,4'-tetrabromodiphenyl ether results in decreased mitochondrial ATP synthesis coupled electron transport] which results in decreased abundance of Adenosine Triphosphate], in PC12 Cells, Mitochondria (PMID 36269211)
- 2,2',4,4'-tetrabromodiphenyl ether results in increased negative regulation of axon extension, in Hippocampus, Neurons, Neuroglia, Cells, Cultured (PMID 28003438)
- FLA 365 inhibits the reaction [2,2',4,4'-tetrabromodiphenyl ether results in increased negative regulation of axon extension], in Hippocampus, Neurons, Neuroglia, Cells, Cultured (PMID 28003438)
- RYR2 affects the reaction [2,2',4,4'-tetrabromodiphenyl ether results in increased negative regulation of axon extension], in Hippocampus, Neurons, Neuroglia, Cells, Cultured (PMID 28003438)
- 2,2',4,4'-tetrabromodiphenyl ether analog affects neuron differentiation, in Neural Stem Cells, Cells, Cultured (PMID 28851516)
- 2,2',4,4'-tetrabromodiphenyl ether analog affects neuron differentiation, in PC12 Cells (PMID 28851516)
- 2,2',4,4'-tetrabromodiphenyl ether results in increased positive regulation of apoptotic DNA fragmentation, in Thyroid Gland (PMID 30029115)
- 2,2',4,4'-tetrabromodiphenyl ether results in decreased positive regulation of iodide transmembrane transport, in Thyroid Gland, Epithelial Cells, Cell Line (PMID 26827900)
- [2,2',4,4'-tetrabromodiphenyl ether results in decreased positive regulation of iodide transmembrane transport] which results in decreased uptake of Sodium Iodide, in Thyroid Gland, Epithelial Cells, Cell Line (PMID 26827900)
- 2,2',4,4'-tetrabromodiphenyl ether results in increased positive regulation of neuron apoptotic process, in PC12 Cells (PMID 36269211)
- MIR128-1 promotes the reaction [2,2',4,4'-tetrabromodiphenyl ether results in increased positive regulation of neuron apoptotic process], in PC12 Cells (PMID 36269211)
- ZLN005 inhibits the reaction [2,2',4,4'-tetrabromodiphenyl ether results in increased positive regulation of neuron apoptotic process], in PC12 Cells (PMID 36269211)
- 2,2',4,4'-tetrabromodiphenyl ether results in increased positive regulation of thyroid hormone generation, in Blood (PMID 30029115)
- [2,2',4,4'-tetrabromodiphenyl ether results in increased positive regulation of thyroid hormone generation] which results in increased abundance of Thyroxine, in Blood (PMID 30029115)
- [2,2',4,4'-tetrabromodiphenyl ether results in increased positive regulation of thyroid hormone generation] which results in increased abundance of Triiodothyronine, in Blood (PMID 30029115)
- 2,2',4,4'-tetrabromodiphenyl ether results in decreased protein lipidation involved in autophagosome assembly, in Thyroid Gland (PMID 30029115)
- 2,2',4,4'-tetrabromodiphenyl ether affects regulation of cell size, in Hepatocytes (PMID 32679240)
- 2,2',4,4'-tetrabromodiphenyl ether affects regulation of DNA methylation, in Epididymis, Spermatozoa (PMID 29107676)
- [[tribromodiphenyl ether 28 co-treated with 2,2',4,4'-tetrabromodiphenyl ether co-treated with 2,2',4,4',5-brominated diphenyl ether co-treated with pentabrominated diphenyl ether 100 co-treated with hexabrominated diphenyl ether 153 co-treated with hexabromodiphenyl ether 154 co-treated with decabromobiphenyl ether] affects regulation of thyroid hormone generation] which results in decreased abundance of Thyroxine, in Placenta (PMID 39626304)
- [[tribromodiphenyl ether 28 co-treated with 2,2',4,4'-tetrabromodiphenyl ether co-treated with 2,2',4,4',5-brominated diphenyl ether co-treated with pentabrominated diphenyl ether 100 co-treated with hexabrominated diphenyl ether 153 co-treated with hexabromodiphenyl ether 154 co-treated with decabromobiphenyl ether] affects regulation of thyroid hormone generation] which results in decreased abundance of Triiodothyronine, in Placenta (PMID 39626304)
- 2,2',4,4'-tetrabromodiphenyl ether results in increased response to lipid, in Liver (PMID 28300557)
- 2,2',4,4'-tetrabromodiphenyl ether results in increased response to lipid, in Testis (PMID 28300557)
- [2,2',4,4'-tetrabromodiphenyl ether results in increased response to lipid] which results in increased susceptibility to Dietary Fats, in Liver (PMID 28300557)
- [2,2',4,4'-tetrabromodiphenyl ether results in increased response to lipid] which results in increased susceptibility to Dietary Fats, in Testis (PMID 28300557)
- [Dietary Fats results in increased response to xenobiotic stimulus] which results in increased susceptibility to 2,2',4,4'-tetrabromodiphenyl ether, in Liver (PMID 28300557)
- [Dietary Fats results in increased response to xenobiotic stimulus] which results in increased susceptibility to 2,2',4,4'-tetrabromodiphenyl ether, in Testis (PMID 28300557)
- 2,2',4,4'-tetrabromodiphenyl ether results in decreased spermatogenesis, in Epididymis (PMID 28300557)
- Dietary Fats promotes the reaction [2,2',4,4'-tetrabromodiphenyl ether results in decreased spermatogenesis], in Epididymis (PMID 28300557)
- 2,2',4,4'-tetrabromodiphenyl ether affects testosterone biosynthetic process, in Serum (PMID 33581290)
- [2,2',4,4'-tetrabromodiphenyl ether affects testosterone biosynthetic process] which results in increased abundance of Testosterone, in Serum (PMID 33581290)
- 2,2',4,4'-tetrabromodiphenyl ether results in decreased testosterone biosynthetic process, in Serum (PMID 28300557)
- 2,2',4,4'-tetrabromodiphenyl ether results in decreased testosterone biosynthetic process, in Leydig Cells, Cells, Cultured (PMID 28300557)
- Dietary Fats promotes the reaction [2,2',4,4'-tetrabromodiphenyl ether results in decreased testosterone biosynthetic process], in Serum (PMID 28300557)
- NR0B1 protein promotes the reaction [2,2',4,4'-tetrabromodiphenyl ether results in decreased testosterone biosynthetic process], in Leydig Cells, Cells, Cultured (PMID 28300557)
- 2,2',4,4'-tetrabromodiphenyl ether affects testosterone secretion, in Leydig Cells, Cells, Cultured (PMID 33581290)
- [2,2',4,4'-tetrabromodiphenyl ether affects testosterone secretion] which results in increased secretion of Testosterone, in Leydig Cells, Cells, Cultured (PMID 33581290)
- N-(2-(4-bromocinnamylamino)ethyl)-5-isoquinolinesulfonamide inhibits the reaction [[2,2',4,4'-tetrabromodiphenyl ether affects testosterone secretion] which results in increased secretion of Testosterone], in Leydig Cells, Cells, Cultured (PMID 33581290)
- 2,2',4,4'-tetrabromodiphenyl ether affects thyroid hormone metabolic process, in Serum (PMID 32679240)
- 2,2',4,4'-tetrabromodiphenyl ether affects thyroid hormone metabolic process, in Plasma (PMID 31826744)
- [2,2',4,4'-tetrabromodiphenyl ether affects thyroid hormone metabolic process] which results in decreased abundance of Thyroxine, in Serum (PMID 32679240)
- [2,2',4,4'-tetrabromodiphenyl ether affects thyroid hormone metabolic process] which results in decreased abundance of Thyroxine, in Plasma (PMID 31826744)
- [2,2',4,4'-tetrabromodiphenyl ether affects thyroid hormone metabolic process] which results in decreased abundance of Triiodothyronine, in Serum (PMID 32679240)
- 2,2',4,4'-tetrabromodiphenyl ether results in decreased triglyceride homeostasis, in Serum (PMID 28300557)
- [2,2',4,4'-tetrabromodiphenyl ether results in decreased triglyceride homeostasis] which results in increased abundance of Triglycerides, in Serum (PMID 28300557)
- Dietary Fats promotes the reaction [2,2',4,4'-tetrabromodiphenyl ether results in decreased triglyceride homeostasis], in Serum (PMID 28300557)
- Dietary Fats promotes the reaction [[2,2',4,4'-tetrabromodiphenyl ether results in decreased triglyceride homeostasis] which results in increased abundance of Triglycerides], in Serum (PMID 28300557)
- 2,2',4,4'-tetrabromodiphenyl ether affects vasopressin secretion, in Supraoptic Nucleus (PMID 17434953)
- [Dietary Fats results in increased xenobiotic transport] which results in increased abundance of 2,2',4,4'-tetrabromodiphenyl ether, in Liver (PMID 28300557)
- [Dietary Fats results in increased xenobiotic transport] which results in increased abundance of 2,2',4,4'-tetrabromodiphenyl ether, in Testis (PMID 28300557)
